Pathway figure: Schematic representation of CDCP1 upregulation induced by PDGF-BB/PDGFRB pathway through ERK1/2 activation
Paper: The PDGFRβ/ERK1/2 pathway regulates CDCP1 expression in triple-negative breast cancer. Luca Forte, et al. BMC Cancer. 2018;18:586. PMC5967041, Fig. 4
Automatic matches of the figure's words to Homo sapiens gene names (unchecked): MAPK3, PDGFB, MAPK1, CDCP1, PDGFRB

Caption: Schematic representation of CDCP1 upregulation induced by PDGF-BB/PDGFRβ pathway through ERK1/2 activation. PDGFRβ dimerizes and is activated upon binding of the PDGF-BB ligand, causing the activation of the kinase domain, visualized as tyrosine phosphorylation (P) of the receptor molecules. In conjunction with dimerization and kinase activation, the receptor molecules undergoes a conformational changes, which allow a basal kinase activity, leading to full enzymatic activity directed toward downstream mediators such as ERK1/2. ERK1/2 activity is necessary for CDCP1 protein neo-synthesis, as demonstrated by the reduction of CDCP1 protein levels in presence of UO126, an inhibitor of ERK1/2
